Organism: Campylobacter jejuni subsp. doylei (strain ATCC BAA-1458 / RM4099 / 269.97)

Sub-pathway: 1-deoxy-D-xylulose 5-phosphate from D-glyceraldehyde 3-phosphate and pyruvate
Step 1 of 1: 1-deoxy-D-xylulose-5-phosphate synthase, gene dxs (JJD26997_1642), UniProt A7H552, EC 2.2.1.7
  D-glyceraldehyde 3-phosphate + pyruvate + H(+) = 1-deoxy-D-xylulose 5-phosphate + CO2 [RHEA:12605]
  Cofactors: Mg(2+), thiamine diphosphate
  Function: Catalyzes the acyloin condensation reaction between C atoms 2 and 3 of pyruvate and glyceraldehyde 3-phosphate to yield 1-deoxy-D-xylulose-5-phosphate (DXP).
  Evidence for the pathway: by sequence model

Pathway: 1-deoxy-D-xylulose 5-phosphate biosynthesis (metabolic intermediate biosynthesis) in Campylobacter jejuni subsp. doylei (strain ATCC BAA-1458 / RM4099 / 269.97).
